Kinetic measurements of one enzymatic reaction
Sorghum bicolor: cyanohydrin beta-glucosyltransferase (EC 2.4.1.85), UGT85B1 (Q9SBL1). Source: The in vitro substrate regiospecificity of recombinant UGT85B1, the cyanohydrin glucosyltransferase from Sorghum bicolor (PMID 12946413).
  - forward direction; rate law Michaelis-Menten; recombinant; pH 7.5, 30 °C; concentration(Geraniol) 1e-05 to 0.005 M, Km(Geraniol) 0.00014 M, concentration(unknown compound) 0.0021 mg/ml, kcat 0.1 s^-1, concentration(UDPglucose) 0.0002 M, kcat/Km(Geraniol) 690 M^-1 s^-1

Reaction: UDPglucose + Geraniol <-> UDP + Geranyl beta-D-glucoside (SABIO-RK)
MetaNetX Reaction: MNXR152573
MetaCyc Reaction: RXN-16939